Organism: Homo sapiens
Source: CollecTRI2
Regulator class: candidate transcription cofactor
Content: signed links from curated resources and from text mining of abstracts (ExTRI2); counts in brackets are statements of an increase or a decrease

Activated targets (14):
- ANXA3 (annexin A3): ExTRI2; PMID 34369657
- ATG5 (autophagy related 5): ExTRI2; PMID 34369657
- BCL2 (BCL2 apoptosis regulator): ExTRI2; PMID 34369657
- BECN1 (beclin 1): ExTRI2; PMID 34369657
- BNIP3 (BCL2 interacting protein 3): ExTRI2 (2 up, 0 down); PMID 34369657
- CCNA1 (cyclin A1): ExTRI2; PMID 20457893, 23948433
- CDH2 (cadherin 2): ExTRI2; PMID 30551455
- CDKN1A (cyclin dependent kinase inhibitor 1A): ExTRI2 (7 up, 2 down); PMID 22241836, 26760772, 26334721, 26025680, 22402282, 24740926
- CEBPA (CCAAT enhancer binding protein alpha): ExTRI2; PMID 26792738
- FOXA3 (forkhead box A3): ExTRI2; PMID 26792738
- HIF1A (hypoxia inducible factor 1 subunit alpha): ExTRI2 (2 up, 0 down); PMID 34369657
- HNF4A (hepatocyte nuclear factor 4 alpha): ExTRI2 (2 up, 0 down); PMID 26792738
- SNAI1 (snail family transcriptional repressor 1): ExTRI2 (2 up, 0 down); PMID 26617740
- VIM (vimentin): ExTRI2; PMID 30551455

Repressed targets (15):
- BMAL1 (basic helix-loop-helix ARNT like 1): ExTRI2; PMID 30500822
- CASP3 (caspase 3): ExTRI2; PMID 30551455
- CDH1 (cadherin 1): ExTRI2; PMID 30551455
- CLOCK (clock circadian regulator): ExTRI2; PMID 30500822
- CRY1 (cryptochrome circadian regulator 1): ExTRI2; PMID 30500822
- CTSK (cathepsin K): ExTRI2; PMID 22375008
- DCSTAMP (dendrocyte expressed seven transmembrane protein): ExTRI2; PMID 22375008
- MYC (MYC proto-oncogene, bHLH transcription factor): ExTRI2; PMID 35176452
- PARP1 (poly(ADP-ribose) polymerase 1): ExTRI2; PMID 30551455
- PGK1 (phosphoglycerate kinase 1): ExTRI2; PMID 35176452
- PKM (pyruvate kinase M1/2): ExTRI2; PMID 35538499, 24344305
- PMAIP1 (phorbol-12-myristate-13-acetate-induced protein 1): ExTRI2; PMID 26334721, 22402282
- RRM2B (ribonucleotide reductase regulatory TP53 inducible subunit M2B): ExTRI2; PMID 26025680
- TIGAR (TP53 induced glycolysis regulatory phosphatase): ExTRI2; PMID 37043051
- TP53 (tumor protein p53): ExTRI2 (0 up, 6 down); PMID 30551455, 22402282, 37043051, 26334721

Targets with no sign in the literature, given a positive sign by the database's default rules (7):
- ATAD2 (ATPase family AAA domain containing 2): ExTRI2; PMID 30072740
- EZH2 (enhancer of zeste 2 polycomb repressive complex 2 subunit): ExTRI2; PMID 30072740
- LDHA (lactate dehydrogenase A): ExTRI2; PMID 24344305
- MDM2 (MDM2 proto-oncogene): ExTRI2; PMID 26334721
- NFATC1 (nuclear factor of activated T cells 1): ExTRI2; PMID 22375008
- RCCD1 (RCC1 domain containing 1): ExTRI2; PMID 36450832
- RPS6 (ribosomal protein S6): ExTRI2; PMID 36450832

Regulator: KDM8 (lysine demethylase 8 (putative))
